hsa-miR-323a-3p
Homo sapiens, miRTarBase

Content: experimentally tested microRNA to target interactions; genes are those of the organism named

Repressed targets with strong evidence (5):
- ERBB4 (erb-b2 receptor tyrosine kinase 4): Luciferase reporter assay, qRT-PCR (site UGGGGGUUGUCCUUUUCCCUUAAUGUGA); PMID 33219358
- NEK6 (NIMA related kinase 6): Luciferase reporter assay, Western blotting, qRT-PCR, in vitro cullelar assays (site CCCUGUAUCUGGAUUGUAAUGUG); PMID 35096064
- SMAD2 (SMAD family member 2): Immunoprecipitaion, Luciferase reporter assay, Western blot (site UAGUUAUGUACAGGUAAUGUA, uaguuauguacagguaaugua); PMID 26908446
- SMAD3 (SMAD family member 3): Immunoprecipitaion, Luciferase reporter assay, Western blot (site UUUUUUAAUGCAGAAGUAAUGUA, uuuuuuaaugcagaaguaaugua); PMID 26908446
- STAT3 (signal transducer and activator of transcription 3): Luciferase reporter assay, Western blotting, qRT-PCR (site CUUAUUUUCCUUUGUAAUGUA); PMID 37033189

Weak evidence from HITS-CLIP, PMID 19536157 (2):
GPSM2, PPP1CB

Weak evidence from HITS-CLIP, PMID 21572407 (2):
- GPR50 (G protein-coupled receptor 50)
- PELP1 (proline, glutamate and leucine rich protein 1)

Weak evidence from HITS-CLIP, PMID 23313552 (5):
FAM20B NUP205 CNEP1R1 MAP3K1 UTP18

Weak evidence from HITS-CLIP, PMID 23824327 (8):
- AGO3 (argonaute RISC catalytic component 3)
- CAMK1D (calcium/calmodulin dependent protein kinase ID)
- CHEK1 (checkpoint kinase 1)
- LHFPL6 (LHFPL tetraspan subfamily member 6)
- PLA2G7 (phospholipase A2 group VII)
- RAB3GAP2 (RAB3 GTPase activating non-catalytic protein subunit 2)
- RMDN1 (regulator of microtubule dynamics 1)
- ZXDA (zinc finger X-linked duplicated A)

Weak evidence from HITS-CLIP, PMID 27418678 (2):
- BRD10 (bromodomain containing 10)
- METTL15 (methyltransferase 15, mitochondrial 12S rRNA N4-cytidine)

Weak evidence from HITS-CLIP, PMID 28735896 (1):
P2RY11

Weak evidence from Microarray, qRT-PCR, PMID 35351128 (1):
FMR1

Weak evidence from PAR-CLIP, PMID 20371350 (3):
- CDKN2AIP (CDKN2A interacting protein)
- PNISR (PNN interacting serine and arginine rich protein)
- STMN1 (stathmin 1)

Weak evidence from PAR-CLIP, PMID 21572407 (16):
ENPP5 INO80D SESN3 LIN52 PDZD8 PLAG1 TSPAN3 SOCS5 HNRNPA1 RAP2C GALNT1 TRUB1 SLC17A5 DEPDC1 TSNAX PRDM4

Weak evidence from PAR-CLIP, PMID 22012620 (11):
- ACVR1C (activin A receptor type 1C)
- CBR1 (carbonyl reductase 1)
- CLCC1 (chloride channel CLIC like 1)
- CNBP (CCHC-type zinc finger nucleic acid binding protein)
- KCTD10 (potassium channel tetramerization domain containing 10)
- NLGN4X (neuroligin 4 X-linked)
- PHC3 (polyhomeotic homolog 3)
- PRKAR1A (protein kinase cAMP-dependent type I regulatory subunit alpha)
- SLC35H1 (solute carrier family 35 member H1)
- TNFRSF10B (TNF receptor superfamily member 10b)
- ZNF566 (zinc finger protein 566)

Weak evidence from PAR-CLIP, PMID 22100165 (3):
AADAC, F5, UNC5C

Weak evidence from PAR-CLIP, PMID 22291592 (2):
- PGM2L1 (phosphoglucomutase 2 like 1)
- CANX (calnexin)

Weak evidence from PAR-CLIP, PMID 23446348 (3):
- HMGXB4 (HMG-box containing 4)
- WASL (WASP like actin nucleation promoting factor)
- MYLIP (myosin regulatory light chain interacting protein)

Weak evidence from PAR-CLIP, PMID 23592263 (7):
- BZW1 (basic leucine zipper and W2 domains 1)
- FNDC3A (fibronectin type III domain containing 3A)
- PPP1CC (protein phosphatase 1 catalytic subunit gamma)
- SEMA7A (semaphorin 7A (JohnMiltonHagen blood group))
- TRPS1 (transcriptional repressor GATA binding 1)
- TXNIP (thioredoxin interacting protein)
- WDR45B (WD repeat domain 45B)

Weak evidence from PAR-CLIP, PMID 24398324 (2):
MYC SDE2

Weak evidence from PAR-CLIP, PMID 26701625 (2):
- IFFO2 (intermediate filament family orphan 2)
- EREG (epiregulin)

Weak evidence from PAR-CLIP, PMID 27292025 (2):
- PMAIP1 (phorbol-12-myristate-13-acetate-induced protein 1)
- TCP1 (t-complex 1)

Weak evidence from qRT-PCR, PMID 27059796 (1):
- CDKN1B (cyclin dependent kinase inhibitor 1B)
